MNXR171065: reaction in the MetaNetX namespace

Reaction: ajmalicine + reduced [NADPH--hemoprotein reductase] + O2 = oxidized [NADPH--hemoprotein reductase] + dihydroserpentine + 2 H2O
Not balanced or not checked.
Compounds:
- ajmalicine (MNXM102409; chebi:142527), C21H25N2O3, charge 1, SMILES COC(=O)C1=CO[C@@H](C)[C@H]2C[NH+]3CCC4=C(NC5=CC=CC=C54)[C@@H]3C[C@H]12
- reduced [NADPH--hemoprotein reductase] (MNXM1090405; rheaG:11964)
- O2 (MNXM735438; chebi:15379), O2, charge 0, SMILES O=O
- oxidized [NADPH--hemoprotein reductase] (MNXM1090406; rheaG:11965)
- dihydroserpentine (MNXM746756; chebi:142535), C21H23N2O3, charge 1, SMILES COC(=O)C1=CO[C@@H](C)[C@H]2C[N+]3=CCC4=C(NC5=CC=CC=C54)[C@@H]3C[C@H]12
- H2O (WATER; mnx:WATER), H2O, charge 0, SMILES [H]O[H]

The same reaction in each source database:
- Rhea 58212: ajmalicine + reduced [NADPH--hemoprotein reductase] + O2 = dihydroserpentine + oxidized [NADPH--hemoprotein reductase] + 2 H2O + H(+)
